NRF1: pathway-derived functional interactions
Reactome functional interaction network. Organism: Homo sapiens.

NRF1 acts on [expression control] ABL1, ACTN4, AHRR, AP3B1, ARF4, BRD2, CCNT2, CDC5L, CRTC1, DIDO1, DPF2, EIF5A, FADD, HINFP, IL4I1, KLF5, MAPK1, MCRS1, MYPOP, NFYA, NPM1, NR1D1, PAGR1, PARK7, POU2F1, PPP2CA, RAD21, RHOA, RXRB, SAFB, SAFB2, SMAD4, SMARCA4, SMARCC1, SPEN, SPI1, STRN3, TFEB, YEATS4, ZBTB17, ZEB2, ZNF12, ZNF248, ZNF280A, ZNF280B, ZNF473, ZNF483, ZNF595, ZNF652, ZNF718, ZNF74.
NRF1 is acted on by [expression control] YY1.
NRF1 is functionally linked, without direction, to [same complex, shared input] GABPA, GABPB1, HCFC1, PPARGC1A, PPARGC1B, PPRC1.
NRF1 is functionally linked, without direction, to [same reaction] CARM1, CHD9, CREBBP, ESRRA, HELZ2, MED1, NCOA1, NCOA2, NCOA6, PPARA, RXRA, SMARCD3, TBL1X, TBL1XR1, TGS1.